RSRC1 (arginine/serine-rich coiled-coil 1)
Signalling relations curated in SPIKE. Organism: Homo sapiens.

- Interacts with: GDF9 (IP) [PMID 16169070]; UTP14A (IP) [PMID 16169070]; LSM2 (IP) [PMID 16169070]; YWHAG (Y2H) [PMID 17145710]; CCR5 (Y2H) [PMID 17145710]; EEF1A1 (IP) [PMID 16169070]; ACTR3B (IP) [PMID 16169070]